MIR92B (Homo sapiens): relations recorded in Comparative Toxicogenomics Database
Pathway Commons computed the links between genes from records about chemicals. Many just mean that two genes share a chemical or a treatment in the cited papers.

MIR92B is affected by 17beta-estradiol [PMID 22403704, 24877718]; DDT [PMID 22403704]; Resveratrol [PMID 22016468]; benzo[a]pyrene [PMID 22048643]; ochratoxin A [PMID 30428381]; paracetamol [PMID 27397436, 29067470]; progesterone [PMID 22950660]; sodium arsenite [PMID 32066060].
MIR92B is in a complex with SFPQ.